norbuprenorphine
Danio rerio, Comparative Toxicogenomics Database, MeSH C043585

Effects on cell and tissue processes:
- [Cadmium affects metabolic process] which results in decreased abundance of norbuprenorphine, in Intestines (PMID 39288879)
- [[Cadmium co-treated with [Polyvinyl Chloride results in increased abundance of Microplastics]] affects metabolic process] which results in decreased abundance of norbuprenorphine, in Intestines (PMID 39288879)
- [[Polypropylenes results in increased abundance of Microplastics] which affects metabolic process] which results in decreased abundance of norbuprenorphine, in Intestines (PMID 39288879)
